A lipid-related gene of Homo sapiens (LIPID MAPS Proteome Database).

Summary: This gene encodes a member of the oxysterol-binding protein (OSBP) family, a group of intracellular lipid receptors. Most members contain an N-terminal pleckstrin homology domain and a highly conserved C-terminal OSBP-like sterol-binding domain, although some members contain only the sterol-binding domain. This family member functions as a cholesterol transfer protein that regulates Golgi structure and function. Multiple transcript variants, most of which encode distinct isoforms, have been identified. Related pseudogenes have been identified on chromosomes 3, 11 and 12. [provided by RefSeq, Jul 2010]
Similarity: Belongs to the OSBP family.
Similarity: Contains 1 PH domain. {ECO
Subcellular Location: Late endosome membrane . Golgi apparatus, trans-Golgi network membrane . Note=Localizes at the Golgi-late endosome interface.
Subunit: Heterodimer with OSBPL11.
Tissue Specificity: Widely expressed.
GO function: lipid binding (IEA)
GO process: lipid transport (IEA)
GO component: cytoplasm (IDA); endosome (IEA); Golgi apparatus (IDA); membrane (IEA)
Domains: Oxysterol-binding protein; Oxysterol-binding protein, conserved site; Pleckstrin homology domain; Pleckstrin homology-like domain

The entry described above is OSBPL9, oxysterol binding protein-like 9 (Homo sapiens).